A human disease entry

Pathogens:
  Hepatitis A virus (HAV) +ssRNA virus
  Hepatitis B virus (HBV) dsDNA-RT virus
  Hepatitis C virus (HCV) +ssRNA virus
  Hepatitis D virus (HDV) -ssRNA virus (satellite)
  Hepatitis E virus (HEV) +ssRNA virus

This disease is Viral hepatitis.
KEGG disease H02162
Category: Viral infectious disease

Viral hepatitis is liver inflammation due to infection by viruses. There are five major hepatotropic viruses, which are different in viral taxonomy. Among them hepatitis B virus (HBV) and hepatitis C virus (HCV) are oncoviruses associated with hepatocellular carcinoma.

Parent group:
  Fulminant hepatic failure

Subgroups:
  Hepatitis A
  Hepatitis B
  Hepatitis C
  Hepatitis D
  Hepatitis E

Classification:
  Human diseases in ICD-11 classification > 01 Certain infectious or parasitic diseases > Viral hepatitis > 1E50  Acute viral hepatitis
  Human diseases in ICD-11 classification > 01 Certain infectious or parasitic diseases > Viral hepatitis > 1E51  Chronic viral hepatitis
  Genome-based classification of infectious diseases > Viral infections > Infections caused by viruses

Cross-references:
  ICD-11: 1E50 1E51
  MeSH: D006525

References:
  Stanaway JD et al. The global burden of viral hepatitis from 1990 to 2013: findings from the Global Burden of Disease Study 2013. Lancet 388:1081-1088 (2016) doi:10.1016/S0140-6736(16)30579-7
